Protein phosphatase 1F (gene PPM1F, UniProt P49593, HMDBP08796, locus 22q11.22); also called Ca(2+)/calmodulin-dependent protein kinase phosphatase, CaM-kinase phosphatase, CaMKPase, Partner of PIX 2, Protein fem-2 homolog, hFem-2

Organism: Homo sapiens
EC: 3.1.3.16
Location: Cytoplasmic
General function: Involved in catalytic activity
Specific function: Dephosphorylates and concomitantly deactivates CaM-kinase II activated upon autophosphorylation, and CaM-kinases IV and I activated upon phosphorylation by CaM-kinase kinase. Promotes apoptosis.
Domains: PP2C (PF00481)

Reactions:
A phosphoprotein + Water = a protein + Phosphate (experimental data)

Associated metabolites:
Magnesium; Manganese; Calcium; Phosphate; Water

Gene Ontology:
Biological process: positive regulation of cysteine-type endopeptidase activity involved in apoptotic process; cellular response to drug; positive regulation of gene expression; negative regulation of transcription, DNA-dependent; intrinsic apoptotic signaling pathway; negative regulation of peptidyl-serine phosphorylation; positive regulation of epithelial cell migration; peptidyl-threonine dephosphorylation; positive regulation of stress fiber assembly; negative regulation of protein kinase activity by regulation of protein phosphorylation; positive regulation of chemotaxis; positive regulation of focal adhesion assembly; positive regulation of growth
Cellular component: protein complex; cytosol
Component: protein complex; macromolecular complex; protein serine/threonine phosphatase complex
Function: phosphoric ester hydrolase activity; phosphoprotein phosphatase activity; phosphatase activity; protein serine/threonine phosphatase activity; hydrolase activity; hydrolase activity, acting on ester bonds; catalytic activity
Molecular function: calmodulin-dependent protein phosphatase activity; metal ion binding
Process: cellular metabolic process; phosphorus metabolic process; phosphate metabolic process; dephosphorylation; protein amino acid dephosphorylation; metabolic process

References:
PMID 14702039, PMID 16959974, PMID 7584026, PMID 11864573, PMID 11559703